Cd70
Organism: Mus musculus
Protein name: CD70 antigen

Ligands in cell-cell communication lists:
1. Cd27 (CD27 antigen): listed by Baccin 2020, OmniPath ligrecextra; most lists have ligand and receptor the other way round; membrane ligand; curators' verdict: not expressed; PMID 7479974, 8580829, 8120384, 8186199, 15723067, 9767422, 34419446, 9862673, 21917027, 33961781
2. Il10 (Interleukin-10): listed by LIANA mouse consensus